5 reactions in ModelSEED biochemistry, ordered through shared intermediates.

1. H2O + Glucotropeolin <=> H+ + beta-D-Glucose + benzylglucosinolate aglycone
  RXN-12024.c, rxn22320; EC 3.2.1.147
2. benzylglucosinolate aglycone => Sulfate + S + Benzyl cyanide
  RXN-12025.c, rxn22321
3. H2O + Glucotropeolin <=> D-Glucose + H+ + benzylglucosinolate aglycone
  unnamed reaction, rxn45239
4. benzylglucosinolate aglycone => Sulfate + Benzyl thiocyanate
  RXN-12026.c, rxn22322; EC 4.99.1.M6
5. benzylglucosinolate aglycone => Sulfate + Benzyl isothiocyanate
  RXN-12027.c, rxn22323

Name of this MetaCyc pathway: aromatic  glucosinolate activation
Classes: Glucosinolate Activation; Nitrogen Containing Glucoside Degradation; Activation; Nitrogen Containing Secondary Compound Degradation; Activation/Inactivation/Interconversion; Secondary Metabolite Degradation; Degradation/Utilization/Assimilation